Reaction: ATP + Lividomycin A <-> ADP + Lividomycin A 3'-phosphate (SABIO-RK)
MetaNetX Reaction: MNXR144329

Enterococcus faecalis: kanamycin kinase (EC 2.7.1.95), aphA (P0A3Y5). Source: Broad spectrum aminoglycoside phosphotransferase type III from Enterococcus: overexpression, purification, and substrate specificity (PMID 8204627).
  - ATP + Lividomycin A => ADP + Lividomycin A 3'-phosphate; rate law Substrate inhibition; recombinant; pH 7.5, 37 °C; kcat/Km(Lividomycin A) 1.26e+05 M^-1 s^-1, concentration(Lividomycin A) 0 to 0.0025 M, concentration(unknown compound) 0.035 mg/ml, Ki(Lividomycin A) 0.00153 ± 0.00042 M, Km(Lividomycin A) 3.16e-05 ± 5.1e-06 M, concentration(ATP) 0.001 M, kcat 3.97 ± 0.25 s^-1